Organism: Gibberella moniliformis (strain M3125 / FGSC 7600) (Maize ear and stalk rot fungus) (Fusarium verticillioides)

Member: Palmitoyl-CoA ligase FUM16, gene FUM16, UniProt W7L9F0, EC 6.2.1.-
  Location: Endoplasmic reticulum
  Function: Palmitoyl-CoA ligase; part of the gene cluster that mediates the biosynthesis of fumonisins B1 (FB1), B2 (FB2), B3 (FB3), and B4 (FB4), which are carcinogenic mycotoxins (PubMed:12620260, PubMed:17147424, PubMed:39704544). Plays a role in the synthesis of ceramide and is involved in self-protection from fumonisin B1 toxicity (PubMed:17147424, PubMed:39704544). The biosynthesis starts with the FUM1-catalyzed carbon chain assembly from one molecule of acetyl-CoA, eight molecules of malonyl-CoA, and two molecules of methionine (in S-adenosyl form). The C18 polyketide chain is released from the enzyme by a nucleophilic attack of a carbanion, which is derived from R-carbon of alanine by decarboxylation, on the carbonyl carbon of polyketide acyl chain. This step is catalyzed by the pyridoxal 5'-phosphate-dependent aminoacyl transferase FUM8. The resultant 3-keto intermediate is then stereospecifically reduced to a 3-hydroxyl product by reductase FUM13. Subsequent oxidations at C-10 by the cytochrome P450 monooxygenase FUM2, C-14 and C-15 by FUM6, FUM12 or FUM15, tricarballylic esterification of the hydroxyl groups on C-14 and C-15 by acyltransferase FUM14, and C-5 hydroxylation by 2-keto-glutarate-dependent dioxygenase FUM3 furnish the biosynthesis of fumonisins. The tricarballylic moieties are most likely derived from the citric acid cycle, and their addition to the carbon backbone may involve FUM7, FUM10, FUM11 and FUM14 (Probable).
  Evidence for the pathway: experimental (PMID:12620260)
Member: Sphingosine N-acyltransferase-like protein FUM17, gene FUM17, UniProt W7LKY5, EC 2.3.1.-
  Location: Endoplasmic reticulum membrane; Multi-pass membrane protein
  Function: Sphingosine N-acyltransferase-like protein; part of the gene cluster that mediates the biosynthesis of fumonisins B1 (FB1), B2 (FB2), B3 (FB3), and B4 (FB4), which are carcinogenic mycotoxins (PubMed:12620260, PubMed:32546615). May contribute to the biosynthesis of ceramide via interaction with Cer3 (PubMed:32546615). Does not confer resistance to FB1 (PubMed:38922130). The biosynthesis starts with the FUM1-catalyzed carbon chain assembly from one molecule of acetyl-CoA, eight molecules of malonyl-CoA, and two molecules of methionine (in S-adenosyl form). The C18 polyketide chain is released from the enzyme by a nucleophilic attack of a carbanion, which is derived from R-carbon of alanine by decarboxylation, on the carbonyl carbon of polyketide acyl chain. This step is catalyzed by the pyridoxal 5'-phosphate-dependent aminoacyl transferase FUM8. The resultant 3-keto intermediate is then stereospecifically reduced to a 3-hydroxyl product by reductase FUM13. Subsequent oxidations at C-10 by the cytochrome P450 monooxygenase FUM2, C-14 and C-15 by FUM6, FUM12 or FUM15, tricarballylic esterification of the hydroxyl groups on C-14 and C-15 by acyltransferase FUM14, and C-5 hydroxylation by 2-keto-glutarate-dependent dioxygenase FUM3 furnish the biosynthesis of fumonisins. The tricarballylic moieties are most likely derived from the citric acid cycle, and their addition to the carbon backbone may involve FUM7, FUM10, FUM11 and FUM14 (Probable).
  Evidence for the pathway: experimental (PMID:12620260)
Member: Ceramide Synthase FUM18, gene FUM18, UniProt Q8J2Q2, EC 2.3.1.-
  Location: Endoplasmic reticulum membrane; Multi-pass membrane protein
  Function: Ceramide synthase; part of the gene cluster that mediates the biosynthesis of fumonisins B1 (FB1), B2 (FB2), B3 (FB3), and B4 (FB4), which are carcinogenic mycotoxins (PubMed:12620260, PubMed:32546615, PubMed:38922130, PubMed:39704544). Plays a role in self-protection from FB1 toxicity by contributing to ceramide synthesis (PubMed:32546615, PubMed:38922130, PubMed:39704544). The biosynthesis starts with the FUM1-catalyzed carbon chain assembly from one molecule of acetyl-CoA, eight molecules of malonyl-CoA, and two molecules of methionine (in S-adenosyl form). The C18 polyketide chain is released from the enzyme by a nucleophilic attack of a carbanion, which is derived from R-carbon of alanine by decarboxylation, on the carbonyl carbon of polyketide acyl chain. This step is catalyzed by the pyridoxal 5'-phosphate-dependent aminoacyl transferase FUM8. The resultant 3-keto intermediate is then stereospecifically reduced to a 3-hydroxyl product by reductase FUM13. Subsequent oxidations at C-10 by the cytochrome P450 monooxygenase FUM2, C-14 and C-15 by FUM6, FUM12 or FUM15, tricarballylic esterification of the hydroxyl groups on C-14 and C-15 by acyltransferase FUM14, and C-5 hydroxylation by 2-keto-glutarate-dependent dioxygenase FUM3 furnish the biosynthesis of fumonisins. The tricarballylic moieties are most likely derived from the citric acid cycle, and their addition to the carbon backbone may involve FUM7, FUM10, FUM11 and FUM14 (Probable).
  Evidence for the pathway: experimental (PMID:12620260)
Member: Cytochrome P450 monooxygenase FUM2, gene FUM2, UniProt W7L9E5, EC 1.-.-.-
  Cofactors: heme
  Function: Cytochrome P450 monooxygenase; part of the gene cluster that mediates the biosynthesis of fumonisins B1 (FB1), B2 (FB2), B3 (FB3), and B4 (FB4), which are carcinogenic mycotoxins (PubMed:12620260, PubMed:16536629). Within the pathway, FUM2 performs the C-10 hydroxylation present in FB2 and FB4 and which occurs early in the biosynthesis (PubMed:16536629). The biosynthesis starts with the FUM1-catalyzed carbon chain assembly from one molecule of acetyl-CoA, eight molecules of malonyl-CoA, and two molecules of methionine (in S-adenosyl form). The C18 polyketide chain is released from the enzyme by a nucleophilic attack of a carbanion, which is derived from R-carbon of alanine by decarboxylation, on the carbonyl carbon of polyketide acyl chain. This step is catalyzed by the pyridoxal 5'-phosphate-dependent aminoacyl transferase FUM8. The resultant 3-keto intermediate is then stereospecifically reduced to a 3-hydroxyl product by reductase FUM13. Subsequent oxidations at C-10 by the cytochrome P450 monooxygenase FUM2, C-14 and C-15 by FUM6, FUM12 or FUM15, tricarballylic esterification of the hydroxyl groups on C-14 and C-15 by acyltransferase FUM14, and C-5 hydroxylation by 2-keto-glutarate-dependent dioxygenase FUM3 furnish the biosynthesis of fumonisins. The tricarballylic moieties are most likely derived from the citric acid cycle, and their addition to the carbon backbone may involve FUM7, FUM10, FUM11 and FUM14 (Probable).
  Evidence for the pathway: experimental (PMID:12620260, PMID:16536629)
Member: Dioxygenase FUM3, gene FUM3, UniProt W7LKX6, EC 1.14.11.-
  Cofactors: Fe cation
  Function: Dioxygenase; part of the gene cluster that mediates the biosynthesis of fumonisins B1 (FB1), B2 (FB2), B3 (FB3), and B4 (FB4), which are carcinogenic mycotoxins (PubMed:14602658, PubMed:15066782, PubMed:16536629). Within the pathway, FUM3 performs the C-5 hydroxylation present in FB1 and FB2 and which occurs late in the biosynthesis (PubMed:14602658, PubMed:15066782, PubMed:16536629). The biosynthesis starts with the FUM1-catalyzed carbon chain assembly from one molecule of acetyl-CoA, eight molecules of malonyl-CoA, and two molecules of methionine (in S-adenosyl form). The C18 polyketide chain is released from the enzyme by a nucleophilic attack of a carbanion, which is derived from R-carbon of alanine by decarboxylation, on the carbonyl carbon of polyketide acyl chain. This step is catalyzed by the pyridoxal 5'-phosphate-dependent aminoacyl transferase FUM8. The resultant 3-keto intermediate is then stereospecifically reduced to a 3-hydroxyl product by reductase FUM13. Subsequent oxidations at C-10 by the cytochrome P450 monooxygenase FUM2, C-14 and C-15 by FUM6, FUM12 or FUM15, tricarballylic esterification of the hydroxyl groups on C-14 and C-15 by acyltransferase FUM14, and C-5 hydroxylation by 2-keto-glutarate-dependent dioxygenase FUM3 furnish the biosynthesis of fumonisins. The tricarballylic moieties are most likely derived from the citric acid cycle, and their addition to the carbon backbone may involve FUM7, FUM10, FUM11 and FUM14 (Probable).
  Evidence for the pathway: experimental (PMID:11728154, PMID:12620260, PMID:14602658, PMID:15066782, PMID:16536629)
Member: Bifunctional cytochrome P450/NADPH--P450 reductase, gene FUM6, UniProt Q9HGE0, EC 1.14.14.1, 1.6.2.4
  an organic molecule + reduced [NADPH--hemoprotein reductase] + O2 = an alcohol + oxidized [NADPH--hemoprotein reductase] + H2O + H(+) [RHEA:17149]
  2 oxidized [cytochrome P450] + NADPH = 2 reduced [cytochrome P450] + NADP(+) + H(+) [RHEA:24040]
  Cofactors: FAD, FMN, heme
  Function: Bifunctional cytochrome P450/NADPH--P450 reductase; part of the gene cluster that mediates the biosynthesis of fumonisins B1 (FB1), B2 (FB2), B3 (FB3), and B4 (FB4), which are carcinogenic mycotoxins (PubMed:11728154, PubMed:15137825). Within the pathway, FUM6 is responsible for the oxidation of the C-14 and/or C-15 positions (PubMed:15137825). The biosynthesis starts with the FUM1-catalyzed carbon chain assembly from one molecule of acetyl-CoA, eight molecules of malonyl-CoA, and two molecules of methionine (in S-adenosyl form). The C18 polyketide chain is released from the enzyme by a nucleophilic attack of a carbanion, which is derived from R-carbon of alanine by decarboxylation, on the carbonyl carbon of polyketide acyl chain. This step is catalyzed by the pyridoxal 5'-phosphate-dependent aminoacyl transferase FUM8. The resultant 3-keto intermediate is then stereospecifically reduced to a 3-hydroxyl product by reductase FUM13. Subsequent oxidations at C-10 by the cytochrome P450 monooxygenase FUM2, C-14 and C-15 by FUM6, FUM12 or FUM15, tricarballylic esterification of the hydroxyl groups on C-14 and C-15 by acyltransferase FUM14, and C-5 hydroxylation by 2-keto-glutarate-dependent dioxygenase FUM3 furnish the biosynthesis of fumonisins. The tricarballylic moieties are most likely derived from the citric acid cycle, and their addition to the carbon backbone may involve FUM7, FUM10, FUM11 and FUM14 (Probable).
  Evidence for the pathway: experimental (PMID:11728154, PMID:15137825)
Member: Dehydrogenase FUM7, gene FUM7, UniProt W7LUF3, EC 1.14.11.-
  Cofactors: Fe cation
  Function: Dehydrogenase; part of the gene cluster that mediates the biosynthesis of fumonisins B1 (FB1), B2 (FB2), B3 (FB3), and B4 (FB4), which are carcinogenic mycotoxins (PubMed:11728154, PubMed:12620260, PubMed:17147424). Within the pathway, FUM7 is involved the addition of the tricarballylic moieties to the carbon backbone. FUM7 dehydrogenase removes the C-3 hydroxyl of citrate to form tricarballylic acid either before or after the CoA activation by the FUM10 acyl-CoA synthetase and FUM14 catalyzed esterification of CoA-activated tricarballylic acid to the C-14 and C-15 hydroxyls of the fumonisin backbone (PubMed:17147424). The biosynthesis starts with the FUM1-catalyzed carbon chain assembly from one molecule of acetyl-CoA, eight molecules of malonyl-CoA, and two molecules of methionine (in S-adenosyl form). The C18 polyketide chain is released from the enzyme by a nucleophilic attack of a carbanion, which is derived from R-carbon of alanine by decarboxylation, on the carbonyl carbon of polyketide acyl chain. This step is catalyzed by the pyridoxal 5'-phosphate-dependent aminoacyl transferase FUM8. The resultant 3-keto intermediate is then stereospecifically reduced to a 3-hydroxyl product by reductase FUM13. Subsequent oxidations at C-10 by the cytochrome P450 monooxygenase FUM2, C-14 and C-15 by FUM6, FUM12 or FUM15, tricarballylic esterification of the hydroxyl groups on C-14 and C-15 by acyltransferase FUM14, and C-5 hydroxylation by 2-keto-glutarate-dependent dioxygenase FUM3 furnish the biosynthesis of fumonisins. The tricarballylic moieties are most likely derived from the citric acid cycle, and their addition to the carbon backbone may involve FUM7, FUM10, FUM11 and FUM14 (Probable).
  Evidence for the pathway: experimental (PMID:11728154, PMID:12620260, PMID:17147424)
Member: Aminotransferase FUM8, gene FUM8, UniProt W7L9E0, EC 2.3.1.-
  Cofactors: pyridoxal 5'-phosphate
  Location: Endoplasmic reticulum
  Function: Aminotransferase; part of the gene cluster that mediates the biosynthesis of fumonisins B1 (FB1), B2 (FB2), B3 (FB3), and B4 (FB4), which are carcinogenic mycotoxins (PubMed:11728154, PubMed:12620260, PubMed:15137825, PubMed:32546615). Within the pathway, FUM8 catalyzes the release of the C-18 polyketide chain from the highly reducing polyketide synthase FUM1 by a nucleophilic attack of a carbanion, which is derived from R-carbon of alanine by decarboxylation, on the carbonyl carbon of polyketide acyl chain (PubMed:15137825). The biosynthesis starts with the FUM1-catalyzed carbon chain assembly from one molecule of acetyl-CoA, eight molecules of malonyl-CoA, and two molecules of methionine (in S-adenosyl form). The C18 polyketide chain is released from the enzyme by a nucleophilic attack of a carbanion, which is derived from R-carbon of alanine by decarboxylation, on the carbonyl carbon of polyketide acyl chain. This step is catalyzed by the pyridoxal 5'-phosphate-dependent aminoacyl transferase FUM8. The resultant 3-keto intermediate is then stereospecifically reduced to a 3-hydroxyl product by reductase FUM13. Subsequent oxidations at C-10 by the cytochrome P450 monooxygenase FUM2, C-14 and C-15 by FUM6, FUM12 or FUM15, tricarballylic esterification of the hydroxyl groups on C-14 and C-15 by acyltransferase FUM14, and C-5 hydroxylation by 2-keto-glutarate-dependent dioxygenase FUM3 furnish the biosynthesis of fumonisins. The tricarballylic moieties are most likely derived from the citric acid cycle, and their addition to the carbon backbone may involve FUM7, FUM10, FUM11 and FUM14 (Probable).
  Evidence for the pathway: experimental (PMID:11728154, PMID:15137825)
Member: Fusarin C synthetase, gene FUS1, UniProt W7MLD7, EC 2.3.1.-
  Function: Fusarin C synthetase; part of the gene cluster that mediates the biosynthesis of the mycotoxin fusarin C (PubMed:17121404, PubMed:22652150). Within the cluster, FUS1, FUS2, FUS8 and FUS9 are sufficient for fusarin production (By similarity). The roles of the other FUS members are yet undetermined (By similarity). The fusarin C synthetase FUS1 is responsible for the condensation of one acetyl-coenzyme A (CoA) unit with six malonyl-CoA units and the amide linkage of the arising heptaketide and homoserine, subsequently releasing the first intermediate, prefusarin, as an alcohol with an open ring structure (PubMed:17121404). The cytochrome P450 monooxygenase FUS8 participates in multiple oxidation processes at carbon C-20 and is able to use the FUS1 product as substrate, resulting in formation of 20-hydroxy-prefusarin (By similarity). This reaction seems to be essential before the 2-pyrrolidone ring closure can be catalyzed by FUS2, generating 20-hydroxy-fusarin (By similarity). FUS8 is able to further oxidizes carbon C-20 after ring closure, resulting in the formation of carboxy-fusarin C (By similarity). As the last step, FUS9 methylates the hydroxyl group at C-21 to generate fusarin C (By similarity). Fusarin C can then rearrange to epi-fusarin C, the (z)-isomers, and fusarin A and fusarin D (By similarity).
  Evidence for the pathway: curator inference (PMID:22652150)
Member: 20-hydroxy-prefusarin hydrolase FUS2, gene FUS2, UniProt W7N6P0, EC 3.7.1.-
  Function: 20-hydroxy-prefusarin hydrolase; part of the gene cluster that mediates the biosynthesis of the mycotoxin fusarin C (PubMed:17121404, PubMed:22652150). Within the cluster, FUS1, FUS2, FUS8 and FUS9 are sufficient for fusarin production (By similarity). The roles of the other FUS members are yet undetermined (By similarity). The fusarin C synthetase FUS1 is responsible for the condensation of one acetyl-coenzyme A (CoA) unit with six malonyl-CoA units and the amide linkage of the arising heptaketide and homoserine, subsequently releasing the first intermediate, prefusarin, as an alcohol with an open ring structure (PubMed:17121404). The cytochrome P450 monooxygenase FUS8 participates in multiple oxidation processes at carbon C-20 and is able to use the FUS1 product as substrate, resulting in formation of 20-hydroxy-prefusarin (By similarity). This reaction seems to be essential before the 2-pyrrolidone ring closure can be catalyzed by FUS2, generating 20-hydroxy-fusarin (By similarity). FUS8 is able to further oxidizes carbon C-20 after ring closure, resulting in the formation of carboxy-fusarin C (By similarity). As the last step, FUS9 methylates the hydroxyl group at C-21 to generate fusarin C (By similarity). Fusarin C can then rearrange to epi-fusarin C, the (z)-isomers, and fusarin A and fusarin D (By similarity).
  Evidence for the pathway: curator inference (PMID:22652150)
Member: Cytochrome P450 monooxygenase FUS8, gene FUS8, UniProt W7MLD1, EC 1.-.-.-
  Cofactors: heme
  Location: Membrane; Single-pass membrane protein
  Function: Cytochrome P450 monooxygenase; part of the gene cluster that mediates the biosynthesis of the mycotoxin fusarin C (PubMed:17121404, PubMed:22652150). Within the cluster, FUS1, FUS2, FUS8 and FUS9 are sufficient for fusarin production (By similarity). The roles of the other FUS members are yet undetermined (By similarity). The fusarin C synthetase FUS1 is responsible for the condensation of one acetyl-coenzyme A (CoA) unit with six malonyl-CoA units and the amide linkage of the arising heptaketide and homoserine, subsequently releasing the first intermediate, prefusarin, as an alcohol with an open ring structure (PubMed:17121404). The cytochrome P450 monooxygenase FUS8 participates in multiple oxidation processes at carbon C-20 and is able to use the FUS1 product as substrate, resulting in formation of 20-hydroxy-prefusarin (By similarity). This reaction seems to be essential before the 2-pyrrolidone ring closure can be catalyzed by FUS2, generating 20-hydroxy-fusarin (By similarity). FUS8 is able to further oxidizes carbon C-20 after ring closure, resulting in the formation of carboxy-fusarin C (By similarity). As the last step, FUS9 methylates the hydroxyl group at C-21 to generate fusarin C (By similarity). Fusarin C can then rearrange to epi-fusarin C, the (z)-isomers, and fusarin A and fusarin D (By similarity).
  Evidence for the pathway: curator inference (PMID:22652150)
Member: Methyltransferase FUS9, gene FUS9, UniProt W7N6M8, EC 2.1.1.-
  Cofactors: Mg(2+)
  Function: Methyltransferase; part of the gene cluster that mediates the biosynthesis of the mycotoxin fusarin C (PubMed:17121404, PubMed:22652150). Within the cluster, FUS1, FUS2, FUS8 and FUS9 are sufficient for fusarin production (By similarity). The roles of the other FUS members are yet undetermined (By similarity). The fusarin C synthetase FUS1 is responsible for the condensation of one acetyl-coenzyme A (CoA) unit with six malonyl-CoA units and the amide linkage of the arising heptaketide and homoserine, subsequently releasing the first intermediate, prefusarin, as an alcohol with an open ring structure (PubMed:17121404). The cytochrome P450 monooxygenase FUS8 participates in multiple oxidation processes at carbon C-20 and is able to use the FUS1 product as substrate, resulting in formation of 20-hydroxy-prefusarin (By similarity). This reaction seems to be essential before the 2-pyrrolidone ring closure can be catalyzed by FUS2, generating 20-hydroxy-fusarin (By similarity). FUS8 is able to further oxidizes carbon C-20 after ring closure, resulting in the formation of carboxy-fusarin C (By similarity). As the last step, FUS9 methylates the hydroxyl group at C-21 to generate fusarin C (By similarity). Fusarin C can then rearrange to epi-fusarin C, the (z)-isomers, and fusarin A and fusarin D (By similarity).
  Evidence for the pathway: curator inference (PMID:22652150)

Pathway: Mycotoxin biosynthesis in Gibberella moniliformis (strain M3125 / FGSC 7600) (Maize ear and stalk rot fungus) (Fusarium verticillioides). (part 2 of 2)
